# mei4 regulon

Organism: Schizosaccharomyces pombe
Source: Gene Ontology annotations (PomBase)

Activated targets (14):
- spo6 (SPBC1778.04), Spo4-Spo6 kinase complex regulatory subunit Spo6: target of DNA-binding transcription activator activity, mutant phenotype, PMID 11739743; target of DNA-binding transcription activator activity, RNA polymerase II-specific, direct assay, PMID 17804800; target of DNA-binding transcription activator activity, RNA polymerase II-specific, direct assay, PMID 9528784
- spo4 (SPBC21C3.18), serine/threonine protein kinase (DDK family) Spo4: target of DNA-binding transcription activator activity, mutant phenotype, PMID 11739743
- SPOM_SPAC16E8.05C (SPAC16E8.05c), protein mde1: target of DNA-binding transcription activator activity, RNA polymerase II-specific, mutant phenotype, PMID 10747048
- spn5 (SPAC24C9.15c), meiotic septin Spn5: target of DNA-binding transcription activator activity, RNA polymerase II-specific, mutant phenotype, PMID 10747048
- mde5 (SPAC25H1.09), alpha-amylase: target of DNA-binding transcription activator activity, RNA polymerase II-specific, mutant phenotype, PMID 10747048
- spn7 (SPBC19F8.01c), meiotic septin Spn7: target of DNA-binding transcription activator activity, RNA polymerase II-specific, mutant phenotype, PMID 10747048
- mde2 (SPBC31F10.08), protein Mde2: target of DNA-binding transcription activator activity, RNA polymerase II-specific, mutant phenotype, PMID 10747048
- mde4 (SPBC6B1.04), microtubule-site clamp monopolin complex subunit Mde4: target of DNA-binding transcription activator activity, RNA polymerase II-specific, mutant phenotype, PMID 10747048
- mde3 (SPBC8D2.19), serine/threonine protein kinase Mde3: target of DNA-binding transcription activator activity, RNA polymerase II-specific, mutant phenotype, PMID 10747048
- mde7 (SPCC320.07c), RNA-binding protein Mde7: target of DNA-binding transcription activator activity, RNA polymerase II-specific, mutant phenotype, PMID 10747048
- meu14 (SPBC1347.03), sporulation specific PIL domain protein Meu14: target of DNA-binding transcription activator activity, RNA polymerase II-specific, mutant phenotype, PMID 12759375
- mde10 (SPAC17A5.04c), ADAM family peptidase Mde10: target of DNA-binding transcription activator activity, RNA polymerase II-specific, mutant phenotype, PMID 14871934
- sec9 (SPBC26H8.02c), protein transport protein: target of DNA-binding transcription activator activity, RNA polymerase II-specific, mutant phenotype, during or as part of meiosis II cell cycle phase, PMID 16272747
- cdc25 (SPAC24H6.05), protein tyrosine phosphatase Cdc25: target of DNA-binding transcription activator activity, RNA polymerase II-specific, direct assay, during or as part of regulation of cell cycle switching, mitotic to meiotic cell cycle, PMID 17804800

Regulator gene: SPBC32H8.11, DNA-binding forkhead transcription factor, meiotic Mei4
